Systems-Level Comparison of Host-Responses Elicited by Avian H5N1 and Seasonal H1N1 Influenza Viruses in Primary Human Macrophages
Systems-Level Comparison of Host-Responses Elicited by Avian H5N1 and Seasonal H1N1 Influenza Viruses in Primary Human Macrophages. Suki M. Y. Lee, et al. PLoS One. 2009;4(12):e8072. PMC2788213, F4

Viral ligands are shown as diamonds, genes/proteins as circles, and complexes or pathways as rectangles. Green arrows indicate activation, red T-bars represent inhibition, black lines indicate binding, and blue lines indicate stimulation of gene expression. For clarity, blue lines feeding back to upstream pathway components were removed; many of these upstream components, however, are regulated by type I IFN and/or NFκB. The colour of a node reflected the H5N1:H1N1 expression ratio: blue nodes were not significantly differentially expressed in response to either virus, pink/red nodes were up-regulated more in response to H5N1 than H1N1 (red = >1.5-fold more in response to H5N1, pink = 1.0-1.49-fold higher in response to H5N1), and the green node was down-regulated to a greater extent in response to H5N1. Larger nodes had a fold-change value of >10 in H5N1 infection.

Automatic matches of the figure's words to Homo sapiens gene names (unchecked): TLR3, MAVS, SPN
